MNXR154484: 1-Tetradecanoyl-sn-glycerol-3-phosphate O-acyltransferase (C18:1(9Z)) (CoA Substrate)

Reaction: 1-tetradecanoyl-2-9-octadecenoyl-sn-glycerol-3-phosphate + CoA = (9Z)-octadecenoyl-CoA + 1-tetradecanoyl-sn-glycerol 3-phosphate
Not balanced or not checked.
Compounds:
- 1-tetradecanoyl-2-9-octadecenoyl-sn-glycerol-3-phosphate (MNXM1093517; biggM:pa1401819Z)
- CoA (MNXM727276; chebi:57287), C21H32N7O16P3S, charge -4, SMILES CC(C)(COP(=O)([O-])OP(=O)([O-])OC[C@H]1O[C@@H](N2C=NC3=C2N=CN=C3N)[C@H](O)[C@@H]1OP(=O)([O-])[O-])[C@@H](O)C(=O)NCCC(=O)NCCS
- (9Z)-octadecenoyl-CoA (MNXM1364155; chebi:57387), C39H64N7O17P3S, charge -4, SMILES CCCCCCCC/C=C\CCCCCCCC(=O)SCCNC(=O)CCNC(=O)[C@H](O)C(C)(C)COP(=O)([O-])OP(=O)([O-])OC[C@H]1O[C@@H](N2C=NC3=C2N=CN=C3N)[C@H](O)[C@@H]1OP(=O)([O-])[O-]
- 1-tetradecanoyl-sn-glycerol 3-phosphate (MNXM1371573; chebi:72683), C17H33O7P, charge -2, SMILES CCCCCCCCCCCCCC(=O)OC[C@@H](O)COP(=O)([O-])[O-]

The same reaction in each source database:
- BiGG AGPATCOA_MYRS_OLE_c (1-Tetradecanoyl-sn-glycerol-3-phosphate O-acyltransferase (C18:1(9Z)) (CoA Substrate)): Coenzyme A + 1-tetradecanoyl-2-9-octadecenoyl-sn-glycerol-3-phosphate = 1-tetradecanoyl-sn-glycerol 3-phosphate + Octadecenoyl-CoA (n-C18:1CoA)
